Ech1 (MGI:MGI:1858208)
Organism: Mus musculus
Type: Gene Ontology causal activity model

Other statements:
- Ech1 (located in mitochondrion (part of brain)) [PMID 14651853]
- Ech1 (located in mitochondrion (part of heart)) [PMID 14651853]
- Ech1 (located in mitochondrion (part of liver)) [PMID 14651853]
- Ech1 (located in mitochondrion (part of metanephros)) [PMID 14651853]
- Ech1 (located in mitochondrion) [PMID 18614015]